Lipoprotein biosynthesis (signal peptide cleavage) in Vibrio vulnificus (strain YJ016)

Class: Protein modification

Member: Lipoprotein signal peptidase, gene lspA (VV0688), UniProt Q7MNM7, EC 3.4.23.36
  Release of signal peptides from bacterial membrane prolipoproteins. Hydrolyzes -Xaa-Yaa-Zaa-|-(S,diacylglyceryl)Cys-, in which Xaa is hydrophobic (preferably Leu), and Yaa (Ala or Ser) and Zaa (Gly or Ala) have small, neutral side chains.
  Location: Cell inner membrane; Multi-pass membrane protein
  Evidence for the pathway: by sequence model
